Reaction: 3-oxopalmitic acid (MNXM117602) + ACP (MNXM740696) = 3-oxohexadecanoyl-acp (MNXM728603) + H2O (WATER)
Not balanced or not checked.

The same reaction in each source database:
- ModelSEED: H2O + 3-oxohexadecanoyl-acp = H+ + ACP + 3-keto palmitic acid

Names: 3-oxo-hexadecanoyl-ACP hydrolase

Source identifiers: ModelSEED rxn48024
MetaNetX MNXR187767
